efaroxan
Rattus norvegicus, Comparative Toxicogenomics Database, MeSH C062597

Efaroxan results in increased secretion of protein:
- Ins1 (PMID 16277977)

Interactions in context:
- [efaroxan results in decreased activity of NISCH protein] which results in decreased susceptibility to Ethanol (PMID 22613216)
